Left side:
- folate [folate(2−)]: CHEBI:62501; formula C19H17N7O6, charge -2; SMILES Nc1nc2ncc(CNc3ccc(C(=O)N[C@@H](CCC(=O)[O-])C(=O)[O-])cc3)nc2c(=O)[nH]1
- hnu [photon]: CHEBI:30212
- O2 [dioxygen]: CHEBI:15379; formula O2, charge 0; SMILES O=O
- H2O [water]: CHEBI:15377; formula H2O, charge 0; SMILES O
Right side:
- 2-amino-4-oxopteridine-6-carbaldehyde [6-formylpterin]: CHEBI:70981; formula C7H5N5O2, charge 0; SMILES Nc1nc2ncc(C=O)nc2c(=O)[nH]1
- N-(4-aminobenzoyl)-L-glutamate: CHEBI:60903; formula C12H12N2O5, charge -2; SMILES Nc1ccc(C(=O)N[C@@H](CCC(=O)[O-])C(=O)[O-])cc1
- H2O2 [hydrogen peroxide]: CHEBI:16240; formula H2O2, charge 0; SMILES OO
Reaction SMILES (left to right): NC1=NC2=C(N=C(CNC3=CC=C(C(=O)N[C@@H](CCC(=O)[O-])C(=O)[O-])C=C3)C=N2)C(=O)N1.O=O.[H]O[H]>>[H]C(=O)C1=CN=C2/N=C(/N)NC(=O)C2=N1.NC1=CC=C(C(=O)N[C@@H](CCC(=O)[O-])C(=O)[O-])C=C1.[H]OO[H]
Status: approved, chemically balanced.

Literature: PMID:20922252, PMID:23892004, PMID:15963436

These participants make up RHEA:83195: folate + hnu + O2 + H2O = 2-amino-4-oxopteridine-6-carbaldehyde + N-(4-aminobenzoyl)-L-glutamate + H2O2
Comment: This reaction can occur spontaneously in the presence of UV light.
